2-(2-amino-3-methoxyphenyl)-4H-1-benzopyran-4-one (part 4 of 4)
Rattus norvegicus, Comparative Toxicogenomics Database, MeSH C093973

- 2-(2-amino-3-methoxyphenyl)-4H-1-benzopyran-4-one inhibits the reaction [Estradiol results in increased activity of SLC9A1 protein] (PMID 19111554)
- 2-(2-amino-3-methoxyphenyl)-4H-1-benzopyran-4-one inhibits the reaction [Trimetazidine inhibits the reaction [Paclitaxel results in decreased expression of SLPI mRNA]] (PMID 35662665)
- 2-(2-amino-3-methoxyphenyl)-4H-1-benzopyran-4-one inhibits the reaction [Glucose results in increased phosphorylation of SMAD2 protein] (PMID 31838053)
- 2-(2-amino-3-methoxyphenyl)-4H-1-benzopyran-4-one inhibits the reaction [Paraquat results in increased phosphorylation of SMAD2 protein] (PMID 25873302)
- [SB 203580 co-treated with 2-(2-amino-3-methoxyphenyl)-4H-1-benzopyran-4-one] inhibits the reaction [Paraquat results in increased phosphorylation of SMAD2 protein] (PMID 25873302)
- 2-(2-amino-3-methoxyphenyl)-4H-1-benzopyran-4-one inhibits the reaction [Glucose results in increased expression of SMAD4 protein] (PMID 31838053)
- 2-(2-amino-3-methoxyphenyl)-4H-1-benzopyran-4-one inhibits the reaction [Aprepitant inhibits the reaction [Rotenone results in increased phosphorylation of SNCA protein]] (PMID 37224993)
- 2-(2-amino-3-methoxyphenyl)-4H-1-benzopyran-4-one inhibits the reaction [bifenthrin analog results in increased expression of SOD1 protein] (PMID 22718203)
- 2-(2-amino-3-methoxyphenyl)-4H-1-benzopyran-4-one inhibits the reaction [Dexmedetomidine inhibits the reaction [Isoflurane results in decreased expression of SOD1 protein]] (PMID 36027947)
- 2-(2-amino-3-methoxyphenyl)-4H-1-benzopyran-4-one inhibits the reaction [bifenthrin analog results in increased expression of SOD2 protein] (PMID 22718203)
- 2-(2-amino-3-methoxyphenyl)-4H-1-benzopyran-4-one inhibits the reaction [cobaltous chloride results in increased expression of SP7 mRNA] (PMID 31472278)
- 2-(2-amino-3-methoxyphenyl)-4H-1-benzopyran-4-one inhibits the reaction [cobaltous chloride results in increased expression of SP7 protein] (PMID 31472278)
- 2-(2-amino-3-methoxyphenyl)-4H-1-benzopyran-4-one inhibits the reaction [Quercetin results in increased expression of SPP1 mRNA] (PMID 26053266)
- 2-(2-amino-3-methoxyphenyl)-4H-1-benzopyran-4-one inhibits the reaction [Aprepitant inhibits the reaction [Rotenone results in increased expression of SQSTM1 protein]] (PMID 37224993)
- 2-(2-amino-3-methoxyphenyl)-4H-1-benzopyran-4-one inhibits the reaction [Propylthiouracil results in increased expression of STAR protein] (PMID 20924043)
- 2-(2-amino-3-methoxyphenyl)-4H-1-benzopyran-4-one inhibits the reaction [bisphenol A results in decreased expression of TF protein] (PMID 21574817)
- 2-(2-amino-3-methoxyphenyl)-4H-1-benzopyran-4-one inhibits the reaction [Acetaldehyde results in increased expression of TGFB1 mRNA] (PMID 17650227, 18234639)
- 2-(2-amino-3-methoxyphenyl)-4H-1-benzopyran-4-one inhibits the reaction [Asbestos, Amosite results in increased expression of TGFB1 mRNA] (PMID 11306436)
- 2-(2-amino-3-methoxyphenyl)-4H-1-benzopyran-4-one inhibits the reaction [bisphenol A results in increased expression of TGFB1 mRNA] (PMID 27025157)
- 2-(2-amino-3-methoxyphenyl)-4H-1-benzopyran-4-one inhibits the reaction [bisphenol A results in increased expression of TGFB1 protein] (PMID 27025157)
- 2-(2-amino-3-methoxyphenyl)-4H-1-benzopyran-4-one inhibits the reaction [Glucose results in increased expression of TGFB1 mRNA] (PMID 16572112)
- 2-(2-amino-3-methoxyphenyl)-4H-1-benzopyran-4-one inhibits the reaction [Glucose results in increased expression of TGFB1 protein] (PMID 31838053)
- 2-(2-amino-3-methoxyphenyl)-4H-1-benzopyran-4-one inhibits the reaction [Quercetin results in increased expression of TGFB1 mRNA] (PMID 26136938)
- 2-(2-amino-3-methoxyphenyl)-4H-1-benzopyran-4-one inhibits the reaction [Vehicle Emissions results in increased expression of TGFB1 mRNA] (PMID 12649123)
- 2-(2-amino-3-methoxyphenyl)-4H-1-benzopyran-4-one inhibits the reaction [Aprepitant inhibits the reaction [Rotenone results in decreased expression of TH protein]] (PMID 37224993)
- 2-(2-amino-3-methoxyphenyl)-4H-1-benzopyran-4-one inhibits the reaction [Ammonia results in increased secretion of TNF protein] (PMID 23284918)
- 2-(2-amino-3-methoxyphenyl)-4H-1-benzopyran-4-one inhibits the reaction [Lipopolysaccharides results in increased expression of TNF protein] (PMID 10469353, 12608646)
- 2-(2-amino-3-methoxyphenyl)-4H-1-benzopyran-4-one inhibits the reaction [Doxorubicin results in increased phosphorylation of TP53 protein] (PMID 18775851)
- 2-(2-amino-3-methoxyphenyl)-4H-1-benzopyran-4-one inhibits the reaction [Cyclic AMP results in increased expression of TRPV4 mRNA] (PMID 22187434)
- 2-(2-amino-3-methoxyphenyl)-4H-1-benzopyran-4-one inhibits the reaction [Cyclic AMP results in increased expression of TRPV4 protein] (PMID 22187434)
- 2-(2-amino-3-methoxyphenyl)-4H-1-benzopyran-4-one inhibits the reaction [cobaltous chloride results in decreased expression of TSP1 mRNA] (PMID 20524210)
- 2-(2-amino-3-methoxyphenyl)-4H-1-benzopyran-4-one inhibits the reaction [Quercetin results in increased expression of VEGFA mRNA] (PMID 26053266)
- 2-(2-amino-3-methoxyphenyl)-4H-1-benzopyran-4-one inhibits the reaction [Quercetin results in increased expression of VEGFA protein] (PMID 26053266)
- 2-(2-amino-3-methoxyphenyl)-4H-1-benzopyran-4-one inhibits the reaction [diphenylditelluride results in increased phosphorylation of VIM protein] (PMID 21879721)

Effects on cell and tissue processes:
- 2-(2-amino-3-methoxyphenyl)-4H-1-benzopyran-4-one inhibits the reaction [S-Nitroso-N-Acetylpenicillamine inhibits the reaction [atrial natriuretic factor (4-23)NH2, de-Gln(18)-de-Ser(19)-de-Gly(20,22)-de-Leu(21)- results in increased adenylate cyclase-inhibiting G protein-coupled receptor signaling pathway]], in Embryo, Mammalian, Aorta, Thoracic, Muscle, Smooth, Vascular, Cell Line (PMID 19252090)
- 2-(2-amino-3-methoxyphenyl)-4H-1-benzopyran-4-one inhibits the reaction [Quercetin results in increased alkaline phosphatase activity], in Mesenchymal Stem Cells, Cells, Cultured (PMID 26136938)
- [pyrazolanthrone co-treated with SB 203580 co-treated with 2-(2-amino-3-methoxyphenyl)-4H-1-benzopyran-4-one] inhibits the reaction [Quercetin results in increased alkaline phosphatase activity], in Mesenchymal Stem Cells, Cells, Cultured (PMID 26136938)
- 2-(2-amino-3-methoxyphenyl)-4H-1-benzopyran-4-one inhibits the reaction [Chlordan inhibits the reaction [[[2-Amino-5-phosphonovalerate co-treated with Picrotoxin] affects response to electrical stimulus] which results in decreased AMPA selective glutamate receptor signaling pathway]], in Hippocampus (PMID 35137321)
- 2-(2-amino-3-methoxyphenyl)-4H-1-benzopyran-4-one inhibits the reaction [thallium nitrate results in increased apoptotic nuclear changes], in PC12 Cells (PMID 27412756)
- 2-(2-amino-3-methoxyphenyl)-4H-1-benzopyran-4-one affects the reaction [[gastrodin co-treated with rhyncophylline] inhibits the reaction [1-Methyl-4-phenylpyridinium results in increased apoptotic process]], in PC12 Cells (PMID 33645131)
- [2-(2-amino-3-methoxyphenyl)-4H-1-benzopyran-4-one co-treated with 2-(4-morpholinyl)-8-phenyl-4H-1-benzopyran-4-one] results in increased apoptotic process, in Brain, Cells, Cultured (PMID 16952276)
- 2-(2-amino-3-methoxyphenyl)-4H-1-benzopyran-4-one inhibits the reaction [IGF1 protein inhibits the reaction [decabromobiphenyl ether results in increased apoptotic process]], in Hippocampus, Neural Stem Cells, Cells, Cultured (PMID 34632857)
- 2-(2-amino-3-methoxyphenyl)-4H-1-benzopyran-4-one inhibits the reaction [Morphine results in increased apoptotic process], in Posterior Horn Cells (PMID 16102899)
- 2-(2-amino-3-methoxyphenyl)-4H-1-benzopyran-4-one promotes the reaction [Cocaine results in increased apoptotic process], in Fetus, Myocytes, Cardiac, Cells, Cultured (PMID 15365088)
- 2-(2-amino-3-methoxyphenyl)-4H-1-benzopyran-4-one promotes the reaction [Cytarabine results in increased apoptotic process], in Cells, Cultured, Neurons (PMID 9880587)
- 2-(2-amino-3-methoxyphenyl)-4H-1-benzopyran-4-one promotes the reaction [Lovastatin results in increased apoptotic process], in Brain, Cells, Cultured (PMID 16952276)
- 2-(2-amino-3-methoxyphenyl)-4H-1-benzopyran-4-one promotes the reaction [Particulate Matter results in increased apoptotic process], in Heart, Cell Line (PMID 26472149)
- 2-(2-amino-3-methoxyphenyl)-4H-1-benzopyran-4-one promotes the reaction [Tetracaine results in increased apoptotic process], in PC12 Cells (PMID 11981161)
- 2-(2-amino-3-methoxyphenyl)-4H-1-benzopyran-4-one results in increased apoptotic process, in Fetus, Myocytes, Cardiac, Cells, Cultured (PMID 15365088)
- 2-(2-amino-3-methoxyphenyl)-4H-1-benzopyran-4-one results in increased apoptotic process, in Heart, Cell Line (PMID 26472149)
- [2-(4-morpholinyl)-8-phenyl-4H-1-benzopyran-4-one co-treated with 2-(2-amino-3-methoxyphenyl)-4H-1-benzopyran-4-one] inhibits the reaction [IGF1 protein inhibits the reaction [decabromobiphenyl ether results in increased apoptotic process]], in Hippocampus, Neural Stem Cells, Cells, Cultured (PMID 34632857)
- 2-(2-amino-3-methoxyphenyl)-4H-1-benzopyran-4-one inhibits the reaction [Methylmercury Compounds results in increased cell death], in Cerebellum, Neurons, Cells, Cultured (PMID 28837763)
- 2-(2-amino-3-methoxyphenyl)-4H-1-benzopyran-4-one inhibits the reaction [NP00111 inhibits the reaction [[Oxygen deficiency co-treated with Glucose deficiency] results in increased cell death]], in Hippocampus (PMID 18471812)
- 2-(2-amino-3-methoxyphenyl)-4H-1-benzopyran-4-one inhibits the reaction [1-palmitoyl-2-(5-oxovaleroyl)-sn-glycero-3-phosphorylcholine results in increased cell population proliferation], in Muscle, Smooth, Vascular, Cells, Cultured (PMID 24079413)
- 2-(2-amino-3-methoxyphenyl)-4H-1-benzopyran-4-one inhibits the reaction [bisphenol A results in increased cell population proliferation], in Heart, Fibroblasts, Cells, Cultured (PMID 27025157)
- 2-(2-amino-3-methoxyphenyl)-4H-1-benzopyran-4-one inhibits the reaction [FGF7 protein results in increased cell population proliferation], in Respiratory Mucosa, Epithelial Cells (PMID 14742297)
- 2-(2-amino-3-methoxyphenyl)-4H-1-benzopyran-4-one inhibits the reaction [naringin inhibits the reaction [[Oxygen deficiency co-treated with Oxygen] results in decreased cell population proliferation]], in Heart, Myoblasts, Cell Line (PMID 25773745)
- 2-(2-amino-3-methoxyphenyl)-4H-1-benzopyran-4-one inhibits the reaction [naringin results in decreased cell population proliferation], in Muscle, Smooth, Vascular, Cells, Cultured (PMID 18951945)
- 2-(2-amino-3-methoxyphenyl)-4H-1-benzopyran-4-one inhibits the reaction [Particulate Matter results in increased cell population proliferation], in Muscle, Smooth, Vascular, Cells, Cultured (PMID 17645304)
- 2-(2-amino-3-methoxyphenyl)-4H-1-benzopyran-4-one inhibits the reaction [PBK protein inhibits the reaction [Hydrogen Peroxide results in decreased cell population proliferation]], in PC12 Cells (PMID 25065601)
- 2-(2-amino-3-methoxyphenyl)-4H-1-benzopyran-4-one inhibits the reaction [Quercetin inhibits the reaction [Hydrogen Peroxide results in decreased cell population proliferation]], in Myoblasts, Cardiac, Cell Line (PMID 17045724)
- 2-(2-amino-3-methoxyphenyl)-4H-1-benzopyran-4-one inhibits the reaction [Vehicle Emissions results in increased cell population proliferation], in Muscle, Smooth, Vascular, Cells, Cultured (PMID 17645304)
- 2-(2-amino-3-methoxyphenyl)-4H-1-benzopyran-4-one promotes the reaction [Hydrogen Peroxide results in decreased cell population proliferation], in PC12 Cells (PMID 25065601)
- 2-(2-amino-3-methoxyphenyl)-4H-1-benzopyran-4-one results in decreased cell population proliferation, in Hepatocytes, Cell Line, Tumor (PMID 12699904)
- 2-(2-amino-3-methoxyphenyl)-4H-1-benzopyran-4-one results in decreased cell population proliferation, in PC12 Cells (PMID 25065601)
- 2-(2-amino-3-methoxyphenyl)-4H-1-benzopyran-4-one inhibits the reaction [Aprepitant inhibits the reaction [Rotenone results in decreased cell redox homeostasis]], in Corpus Striatum (PMID 37224993)
- [2-(2-amino-3-methoxyphenyl)-4H-1-benzopyran-4-one co-treated with acadesine] inhibits the reaction [Acrylamide results in decreased cellular metabolic process], in PC12 Cells (PMID 33545342)
- [2-(2-amino-3-methoxyphenyl)-4H-1-benzopyran-4-one co-treated with glycidamide] inhibits the reaction [Acrylamide results in decreased cellular metabolic process], in PC12 Cells (PMID 33545342)
- 2-(2-amino-3-methoxyphenyl)-4H-1-benzopyran-4-one inhibits the reaction [Acrylamide results in decreased cellular metabolic process], in PC12 Cells (PMID 33545342)
- 2-(2-amino-3-methoxyphenyl)-4H-1-benzopyran-4-one inhibits the reaction [Glucose results in increased cellular metabolic process], in Mesangial Cells, Cells, Cultured (PMID 31838053)
- 2-(2-amino-3-methoxyphenyl)-4H-1-benzopyran-4-one inhibits the reaction [glycidamide results in decreased cellular metabolic process], in PC12 Cells (PMID 33545342)
- 2-(2-amino-3-methoxyphenyl)-4H-1-benzopyran-4-one inhibits the reaction [IGF1 protein inhibits the reaction [decabromobiphenyl ether results in decreased cellular metabolic process]], in Hippocampus, Neural Stem Cells, Cells, Cultured (PMID 34632857)
- [2-(4-morpholinyl)-8-phenyl-4H-1-benzopyran-4-one co-treated with 2-(2-amino-3-methoxyphenyl)-4H-1-benzopyran-4-one] inhibits the reaction [IGF1 protein inhibits the reaction [decabromobiphenyl ether results in decreased cellular metabolic process]], in Hippocampus, Neural Stem Cells, Cells, Cultured (PMID 34632857)
- 2-(2-amino-3-methoxyphenyl)-4H-1-benzopyran-4-one inhibits the reaction [Trimetazidine inhibits the reaction [[Paclitaxel results in increased detection of oxidative stress] which results in decreased abundance of Glutathione]], in Sciatic Nerve (PMID 35662665)
- 2-(2-amino-3-methoxyphenyl)-4H-1-benzopyran-4-one inhibits the reaction [Trimetazidine inhibits the reaction [[Paclitaxel results in increased detection of oxidative stress] which results in increased abundance of Malondialdehyde]], in Sciatic Nerve (PMID 35662665)
- 2-(2-amino-3-methoxyphenyl)-4H-1-benzopyran-4-one results in decreased ERK1 and ERK2 cascade, in Myocytes, Cardiac, Cells, Cultured (PMID 25136830)
- [2-(2-amino-3-methoxyphenyl)-4H-1-benzopyran-4-one results in decreased ERK1 and ERK2 cascade] inhibits the reaction [EDN1 protein results in increased expression of ATF3 protein], in Myocytes, Cardiac, Cells, Cultured (PMID 25136830)
- [2-(2-amino-3-methoxyphenyl)-4H-1-benzopyran-4-one results in decreased ERK1 and ERK2 cascade] inhibits the reaction [EDN1 protein results in increased expression of NPPB mRNA], in Myocytes, Cardiac, Cells, Cultured (PMID 25136830)
- 2-(2-amino-3-methoxyphenyl)-4H-1-benzopyran-4-one inhibits the reaction [Aprepitant inhibits the reaction [Rotenone results in increased glial cell activation]], in Corpus Striatum, Substantia Nigra (PMID 37224993)
- 2-(2-amino-3-methoxyphenyl)-4H-1-benzopyran-4-one inhibits the reaction [[isoquercitrin affects glucose import] which results in increased uptake of Deoxyglucose], in Muscle, Skeletal (PMID 32692981)
- 2-(2-amino-3-methoxyphenyl)-4H-1-benzopyran-4-one inhibits the reaction [[4-Aminopyridine co-treated with Calcium Chloride] results in increased glutamate secretion], in Cerebral Cortex, Synaptosomes (PMID 33621091)
- 2-(2-amino-3-methoxyphenyl)-4H-1-benzopyran-4-one inhibits the reaction [Trimetazidine inhibits the reaction [Paclitaxel results in increased inflammatory response]], in Sciatic Nerve (PMID 35662665)
- 2-(2-amino-3-methoxyphenyl)-4H-1-benzopyran-4-one affects lead ion transport, in Choroid Plexus, Epithelial Cells, Cell Line, Transformed (PMID 26926986)
- 2-(2-amino-3-methoxyphenyl)-4H-1-benzopyran-4-one inhibits the reaction [Dexmedetomidine inhibits the reaction [Isoflurane results in increased membrane lipid biosynthetic process]], in Hippocampus (PMID 36027947)
- 2-(2-amino-3-methoxyphenyl)-4H-1-benzopyran-4-one inhibits the reaction [Aprepitant inhibits the reaction [Rotenone results in increased negative regulation of autophagy]], in Corpus Striatum (PMID 37224993)
- 2-(2-amino-3-methoxyphenyl)-4H-1-benzopyran-4-one inhibits the reaction [Hydrogen Peroxide results in increased negative regulation of cell population proliferation], in Oligodendrocyte Precursor Cells, Cells, Cultured (PMID 15228596)
- 2-(2-amino-3-methoxyphenyl)-4H-1-benzopyran-4-one inhibits the reaction [Hemin inhibits the reaction [[Nicotine co-treated with Estradiol] promotes the reaction [Phenylephrine results in increased negative regulation of heart rate involved in baroreceptor response to increased systemic arterial blood pressure]]], in Cardiovascular System (PMID 26597895)
- 2-(2-amino-3-methoxyphenyl)-4H-1-benzopyran-4-one affects negative regulation of MAPK cascade, in Brain (PMID 23435869)
- [2-(2-amino-3-methoxyphenyl)-4H-1-benzopyran-4-one affects negative regulation of MAPK cascade] which results in decreased susceptibility to Resveratrol, in Brain (PMID 23435869)
- 2-(2-amino-3-methoxyphenyl)-4H-1-benzopyran-4-one affects the reaction [[gastrodin co-treated with rhyncophylline] inhibits the reaction [1-Methyl-4-phenylpyridinium results in increased negative regulation of mitotic cell cycle]], in PC12 Cells (PMID 33645131)
- [2-(2-amino-3-methoxyphenyl)-4H-1-benzopyran-4-one co-treated with 2-(4-morpholinyl)-8-phenyl-4H-1-benzopyran-4-one] inhibits the reaction [IGF1 protein inhibits the reaction [[decabromobiphenyl ether results in decreased neurogenesis] which results in decreased expression of RBFOX3 protein]], in Hippocampus, Neural Stem Cells, Cells, Cultured (PMID 34632857)
- 2-(2-amino-3-methoxyphenyl)-4H-1-benzopyran-4-one inhibits the reaction [Antigen-Antibody Complex inhibits the reaction [[Oxygen deficiency co-treated with Glucose deficiency] results in increased positive regulation of apoptotic process]], in Myocytes, Cardiac, Cell Line (PMID 29702141)
- 2-(2-amino-3-methoxyphenyl)-4H-1-benzopyran-4-one inhibits the reaction [Arsenic Trioxide results in increased positive regulation of apoptotic process], in Heart Ventricles, Myocytes, Cardiac, Cell Line (PMID 28391263)
- 2-(2-amino-3-methoxyphenyl)-4H-1-benzopyran-4-one inhibits the reaction [Dexmedetomidine inhibits the reaction [Isoflurane results in increased positive regulation of apoptotic process]], in Hippocampus (PMID 36027947)
- 2-(2-amino-3-methoxyphenyl)-4H-1-benzopyran-4-one inhibits the reaction [bisphenol A results in increased positive regulation of calcium ion import across plasma membrane], in Testis (PMID 29476780)
- 2-(2-amino-3-methoxyphenyl)-4H-1-benzopyran-4-one inhibits the reaction [Quercetin results in increased positive regulation of cell population proliferation], in Bone Marrow Cells, Mesenchymal Stem Cells, Cells, Cultured (PMID 26053266)
- 2-(2-amino-3-methoxyphenyl)-4H-1-benzopyran-4-one inhibits the reaction [Resveratrol affects positive regulation of CREB transcription factor activity], in Brain (PMID 23435869)
- 2-(2-amino-3-methoxyphenyl)-4H-1-benzopyran-4-one promotes the reaction [Epinephrine results in increased positive regulation of CREB transcription factor activity], in PC12 Cells (PMID 17680988)
- 2-(2-amino-3-methoxyphenyl)-4H-1-benzopyran-4-one inhibits the reaction [Hydrogen Peroxide results in increased positive regulation of cytolysis], in Oligodendroglia, Cells, Cultured (PMID 15228596)
- 2-(2-amino-3-methoxyphenyl)-4H-1-benzopyran-4-one inhibits the reaction [Hydrogen Peroxide results in increased positive regulation of cytolysis], in Oligodendrocyte Precursor Cells, Cells, Cultured (PMID 15228596)
- 2-(2-amino-3-methoxyphenyl)-4H-1-benzopyran-4-one inhibits the reaction [Arsenic Trioxide results in increased positive regulation of ERK1 and ERK2 cascade], in Heart Ventricles, Myocytes, Cardiac, Cell Line (PMID 28391263)
- 2-(2-amino-3-methoxyphenyl)-4H-1-benzopyran-4-one inhibits the reaction [Glucose results in increased positive regulation of ERK1 and ERK2 cascade], in Aorta, Muscle, Smooth, Vascular, Cells, Cultured (PMID 12409145)
- 2-(2-amino-3-methoxyphenyl)-4H-1-benzopyran-4-one inhibits the reaction [4-Aminopyridine results in increased positive regulation of glutamate secretion, neurotransmission], in Hippocampus, Synaptosomes (PMID 28132918, 31264847)
- cycloheterophyllin promotes the reaction [2-(2-amino-3-methoxyphenyl)-4H-1-benzopyran-4-one inhibits the reaction [4-Aminopyridine results in increased positive regulation of glutamate secretion, neurotransmission]], in Hippocampus, Synaptosomes (PMID 31264847)
- 2-(2-amino-3-methoxyphenyl)-4H-1-benzopyran-4-one inhibits the reaction [Ammonia affects positive regulation of interleukin-1 beta production], in Astrocytes, Cell Line (PMID 23284918)
- 2-(2-amino-3-methoxyphenyl)-4H-1-benzopyran-4-one inhibits the reaction [Ammonia affects positive regulation of interleukin-6 production], in Astrocytes, Cell Line (PMID 23284918)
- 2-(2-amino-3-methoxyphenyl)-4H-1-benzopyran-4-one inhibits the reaction [Troglitazone results in increased positive regulation of JNK cascade], in Brain, Astrocytes (PMID 24481447)
- 2-(2-amino-3-methoxyphenyl)-4H-1-benzopyran-4-one inhibits the reaction [Aprepitant inhibits the reaction [Rotenone results in increased positive regulation of lipid catabolic process]], in Corpus Striatum (PMID 37224993)
- 2-(2-amino-3-methoxyphenyl)-4H-1-benzopyran-4-one inhibits the reaction [Aprepitant inhibits the reaction [Rotenone results in increased positive regulation of neuron death]], in Corpus Striatum, Substantia Nigra (PMID 37224993)
- 2-(2-amino-3-methoxyphenyl)-4H-1-benzopyran-4-one inhibits the reaction [Quercetin results in increased positive regulation of osteoblast differentiation], in Bone Marrow Cells, Mesenchymal Stem Cells, Cells, Cultured (PMID 26053266)
- 2-(2-amino-3-methoxyphenyl)-4H-1-benzopyran-4-one results in decreased positive regulation of reactive oxygen species biosynthetic process, in Aorta, Tunica Media (PMID 14656924)
- 2-(2-amino-3-methoxyphenyl)-4H-1-benzopyran-4-one inhibits the reaction [notoginsenoside R1 results in increased positive regulation of transcription from RNA polymerase II promoter in response to oxidative stress], in PC12 Cells (PMID 24437944)
- 2-(2-amino-3-methoxyphenyl)-4H-1-benzopyran-4-one inhibits the reaction [Ammonia affects positive regulation of tumor necrosis factor production], in Astrocytes, Cell Line (PMID 23284918)
- 2-(2-amino-3-methoxyphenyl)-4H-1-benzopyran-4-one inhibits the reaction [Dexmedetomidine inhibits the reaction [Isoflurane results in decreased reactive oxygen species biosynthetic process]], in Hippocampus (PMID 36027947)
- 2-(2-amino-3-methoxyphenyl)-4H-1-benzopyran-4-one inhibits the reaction [Glucose results in increased reactive oxygen species biosynthetic process], in Mesangial Cells, Cells, Cultured, Intracellular Space (PMID 31838053)
- 2-(2-amino-3-methoxyphenyl)-4H-1-benzopyran-4-one inhibits the reaction [[Acrylamide affects reactive oxygen species metabolic process] which results in increased abundance of Reactive Oxygen Species], in PC12 Cells, Intracellular Space (PMID 33545342)
- 2-(2-amino-3-methoxyphenyl)-4H-1-benzopyran-4-one inhibits the reaction [[glycidamide affects reactive oxygen species metabolic process] which results in increased abundance of Reactive Oxygen Species], in PC12 Cells, Intracellular Space (PMID 33545342)
- 2-(2-amino-3-methoxyphenyl)-4H-1-benzopyran-4-one inhibits the reaction [[sphingosine 1-phosphate co-treated with Glucose] affects regulation of ERK1 and ERK2 cascade], in Mesangial Cells, Cells, Cultured (PMID 22406263)
- 2-(2-amino-3-methoxyphenyl)-4H-1-benzopyran-4-one inhibits the reaction [[sphingosine 1-phosphate co-treated with Glucose] affects regulation of p38MAPK cascade], in Mesangial Cells, Cells, Cultured (PMID 22406263)
- 2-(2-amino-3-methoxyphenyl)-4H-1-benzopyran-4-one inhibits the reaction [Trimetazidine inhibits the reaction [Paclitaxel results in increased response to cold]], in Foot (PMID 35662665)
- 2-(2-amino-3-methoxyphenyl)-4H-1-benzopyran-4-one inhibits the reaction [Chlordan inhibits the reaction [[2-Amino-5-phosphonovalerate co-treated with Picrotoxin] affects response to electrical stimulus]], in Hippocampus (PMID 35137321)
- 2-(2-amino-3-methoxyphenyl)-4H-1-benzopyran-4-one inhibits the reaction [Trimetazidine inhibits the reaction [Paclitaxel results in increased response to heat]], in Foot (PMID 35662665)
- 2-(2-amino-3-methoxyphenyl)-4H-1-benzopyran-4-one inhibits the reaction [Trimetazidine inhibits the reaction [Paclitaxel results in increased response to mechanical stimulus]], in Foot (PMID 35662665)
- 2-(2-amino-3-methoxyphenyl)-4H-1-benzopyran-4-one inhibits the reaction [PDK protein inhibits the reaction [Hydrogen Peroxide results in decreased superoxide dismutase activity]], in PC12 Cells (PMID 25065601)
